Organism: Homo sapiens
Category: Metabolic

Compounds and other labels in the diagram
Amino acids; Protein

Pathway: Thrombomodulin Alfa Drug Metabolism (SMP0127958)